Organism: Salmonella paratyphi A (strain ATCC 9150 / SARB42)

Member: Glycogen synthase, gene glgA (SPA3386), UniProt Q5PM09, EC 2.4.1.21
  [(1->4)-alpha-D-glucosyl](n) + ADP-alpha-D-glucose = [(1->4)-alpha-D-glucosyl](n+1) + ADP + H(+) [RHEA:18189]
  Function: Synthesizes alpha-1,4-glucan chains using ADP-glucose.
  Evidence for the pathway: by sequence model
Member: 1,4-alpha-glucan branching enzyme GlgB, gene glgB (SPA3389), UniProt Q5PM06, EC 2.4.1.18
  Transfers a segment of a (1->4)-alpha-D-glucan chain to a primary hydroxy group in a similar glucan chain.
  Evidence for the pathway: by sequence model
Member: Glucose-1-phosphate adenylyltransferase, gene glgC (SPA3387), UniProt Q5PM08, EC 2.7.7.27
  alpha-D-glucose 1-phosphate + ATP + H(+) = ADP-alpha-D-glucose + diphosphate [RHEA:12120]
  Regulation: Allosterically activated by fructose-1,6-bisphosphate (F16BP) and inhibited by AMP.
  Evidence for the pathway: by sequence model

Pathway: glycogen biosynthesis (glycan biosynthesis) in Salmonella paratyphi A (strain ATCC 9150 / SARB42).
